Operon: Maltodextrins and Maltose Transport V (SMP0002252, PW002320)

Organism: Escherichia coli
Category: Protein Pathway / Gene Regulatory; Transport/Degradation; Cellular Response

Summary
The maltodextrins and maltose transport operon consist of the genes malE, malF, malG. This operon's transcription is activated by Fis DNA-binding transcriptional dual regulator)binding to either 52 or -116. Transcription can also be activated by MalT-Maltotriose-ATP DNA-binding transcriptional activator binding to -41.5, -51.5, -197.5, -207.5, or -231.5. Transcription can also be activated by CRP-cAMP DNA-binding transcriptional dual regulator binding to -76.5, -105.5, -139.5, or -171.5. The repression of transcription of this operon regulated by CreB-Phosphorylated DNA-binding transcriptional regulator binding to 18.5

Reactions
1. RNA polymerase sigma 70 (rpoC, rpoB, rpoA, rpoD) => RNA polymerase sigma 70 (rpoC, rpoB, rpoA, rpoD) (the change is not specified)
2. RNA polymerase sigma 70 (rpoC, rpoB, rpoA, rpoD) => Promoter + RNA polymerase sigma 70 (rpoC, rpoB, rpoA, rpoD)
3. mal regulon transcriptional activator (malT) + Maltotriose + Adenosine triphosphate => mal regulon transcriptional activator (malT)

Proteins
DNA-directed RNA polymerase subunit beta (rpoB, P0A8V2); DNA-directed RNA polymerase subunit beta' (rpoC, P0A8T7); RNA polymerase, sigma 70 (sigma D) factor (rpoD, P00579); DNA-directed RNA polymerase subunit alpha (rpoA, P0A7Z4); mal regulon transcriptional activator (malT, P06993)

Metabolites
Adenosine triphosphate; Maltotriose

References
PMID 11350954, PMID 6417341, PMID 9529892, PMID 17768236, PMID 2836810, PMID 14529615, PMID 1569008, PMID 2664421, PMID 2538630, PMID 11013224, PMID 2016744, PMID 9000616, PMID 1824723, PMID 6266829, PMID 8265357, PMID 9278503, PMID 6379605, PMID 2235479, PMID 323055, PMID 6287430, PMID 6278450